Caption: Schematic representation of the blocking effect of sorafenib on development of left ventricle hypertrophy (LVH) induced by aortic banding. Mechanical stretch induced by pressure overload results in over-expression of growth factors, PDGF-BB and TGFβ1 in myocardium []. The original finding of this study shows sorafenib to inhibit the up-regulation of these growth factors following AB. Phosphorylation and hence activation of PDGFβR and TGFβ1R is known to activate the downstream signaling pathway of c-Raf/ERK1/2 []. Sorafenib is reported to block phosphorylation and activation of PDGFβR and c-Raf in cancer studies []. By blocking the c-Raf/ERK1/2 cascade, sorafenib down-regulates the expression of pro-proliferative (c-myc, c-fos) and pro-hypertrophic (GATA4) transcription factors as well. One of the pro-hypertrophic effector mechanisms regulated by GATA4 is ANP [] which is in turn suppressed by sorafenib treatment. The sum of the inhibitory effects of sorafenib ends at the suppression of cardiomyocyte hypertrophy as well as of interstitial collagen deposition, the two main components of LVH. Blocking effect of sorafenib on expression of growth factor as demonstrated in this study. Blocking effect of sorafenib previously reported by Wilhelm et al. [].
Paper: Multikinase inhibitor sorafenib prevents pressure overload-induced left ventricular hypertrophy in rats by blocking the c-Raf/ERK1/2 signaling pathway. Arezoo Daryadel, et al. J Cardiothorac Surg. 2014;9:81-81. PMC4042218, F7
Pathway figure: Schematic representation of the blocking effect of sorafenib on development of left ventricle hypertrophy (LVH) induced by aortic banding
